dTDP-sibirosamine (cpd46365) in ModelSEED biochemistry

formula C18H30N3O14P2, charge -1, mass 574.394; SMILES C[NH2+][C@H]1[C@H](C)O[C@H](OP(=O)([O-])OP(=O)([O-])OC[C@H]2O[C@@H](n3cc(C)c(=O)[nH]c3=O)C[C@@H]2O)[C@H](O)[C@]1(C)O; InChIKey WQJWKRKVFWTDQA-KJCGGQEBSA-M

Synonyms: dTDP-4-(methyl)amino-4-deoxy-3-methyl-beta-L-rhamnose

MetaCyc CPD-25724

Formed in:
- S-Adenosyl-L-methionine + dTDP-4-amino-4-deoxy-3-methyl-beta-L-rhamnose <=> S-Adenosyl-homocysteine + H+ + dTDP-sibirosamine (rxn57051)
Consumed in:
- dTDP-sibirosamine + sibiromycin aglycon => H+ + dTDP + sibiromycin (rxn58803)